A KEGG ortholog group

## Reactions catalysed
  Citrate + CoA <=> Acetyl-CoA + H2O + Oxaloacetate (R00351)
  2-Methylcitrate + CoA <=> Propanoyl-CoA + Oxaloacetate + H2O (R00931)

## Pathways
  Citrate cycle (TCA cycle) (map00020)
  Glyoxylate and dicarboxylate metabolism (map00630)
  Propanoate metabolism (map00640)
  Metabolic pathways (map01100)
  Biosynthesis of secondary metabolites (map01110)
  Microbial metabolism in diverse environments (map01120)

## Functional classification
  Enzymes > 2. Transferases > 2.3  Acyltransferases > 2.3.3  Acyl groups converted into alkyl groups on transfer > 2.3.3.5  this ortholog

Name of this ortholog: 2-methylcitrate synthase
KEGG ortholog K27797
Symbol: MCSA
EC: 2.3.3.5

## Cross-references
  COG: COG0372
  GO: 0050440

## References
  Schlachter CR et al. Comparative studies of Aspergillus fumigatus 2-methylcitrate synthase and human citrate synthase. Biol Chem 400:1567-1581 (2019) doi:10.1515/hsz-2019-0106
